Functional analysis of target genes (a) miR-30a-5p (b) miR-335 in KEGG pathway by ClueGo software in Cytoscape 3.2.1
Analysis of microRNA and Gene Expression Profiles in Alzheimer’s Disease: A Meta-Analysis Approach. Shirin Moradifard, et al. Sci Rep. 2018;8:4767. PMC5859169, F11

Functional analysis of target genes (a) miR-30a-5p (b) miR-335 in KEGG pathway by ClueGo software in Cytoscape 3.2.1. The results of centiscape analysis elicited from the gene regulatory network and then the target genes of those hub nodes transferred into CluGo and were grouped with it as a functional cluster. Each node represents a KEGG pathways process, and their associated genes are represented as dots. All the nodes and their colors showed the functional group to which they belong. Edge of this functional analysis demonstrated the term-term interactions or term-genes interactions. The enrichment significant term showed by the size of each node.
